4-methylaminobutanoate oxidase (methylamine-forming)
Rhea reaction RHEA:33915

Enzyme classification: EC 1.5.3.21, 4-methylaminobutanoate oxidase (methylamine-forming)
Equation: 4-(methylamino)butanoate + O2 + H2O = succinate semialdehyde + methylamine + H2O2
Left side:
- 4-(methylamino)butanoate [4-(methylamino)butyric acid zwitterion]: CHEBI:66882; formula C5H11NO2, charge 0; SMILES C[NH2+]CCCC(=O)[O-]
- O2 [dioxygen]: CHEBI:15379; formula O2, charge 0; SMILES O=O
- H2O [water]: CHEBI:15377; formula H2O, charge 0; SMILES O
Right side:
- succinate semialdehyde [4-oxobutanoate]: CHEBI:57706; formula C4H5O3, charge -1; SMILES O=CCCC(=O)[O-]
- methylamine [methylammonium]: CHEBI:59338; formula CH6N, charge 1; SMILES C[NH3+]
- H2O2 [hydrogen peroxide]: CHEBI:16240; formula H2O2, charge 0; SMILES OO
Reaction SMILES (left to right): C[NH2+]CCCC(=O)[O-].O=O.[H]O[H]>>O=CCCC(=O)[O-].C[NH3+].[H]OO[H]
Status: approved, chemically balanced.
Cross-references: MetaCyc RXN-13065; KEGG R10101

Enzymes curated in Swiss-Prot (1 proteins, 1 organisms):
- Paenarthrobacter nicotinovorans (Arthrobacter nicotinovorans): mao, 4-methylaminobutanoate oxidase (methylamine-forming) (Q8GAJ0; experimental; PMID:16689938)

Literature: PMID:16689938, PMID:15606755
